# Cldn2 (claudin 2)

Organism: Mus musculus
Source: PhosphoSitePlus regulatory sites

Modified sites with a known effect (1):
- S208 phosphorylation: QPLATRSsPRSAQQP | function: molecular association, regulation; intracellular localization | protein binding: LAMP2 (disrupted) | PMID 22825868

Protein type: Cytoskeletal; Membrane protein, integral; Membrane protein, multi-pass
UniProt: O88552
